# PAK1
Organism: Homo sapiens
Modification: phosphorylation
Protein name: Serine/threonine-protein kinase PAK 1

Substrates and sites (the sources may list a subunit or partner of the modifying enzyme):
- ARAF: Ser299 [SIGNOR; PMID 15710605]
- ARHGDIA: Ser101 [KEA, NCI-PID, PhosphoSite, REACH, SIGNOR, Sparser, phosphoELM; PMID 15225553, 29307615]; Ser174 [KEA, NCI-PID, PhosphoNetworks, PhosphoSite, REACH, SIGNOR, Sparser, phosphoELM; PMID 15225553, 29121646, 29307615]; Ser176 [PhosphoSite]
- ARHGEF2: Ser858 [HPRD, KEA, PhosphoNetworks; PMID 14970201, 18669648]; Ser885 [KEA, PhosphoSite, phosphoELM; PMID 14970201]; Ser886 [HPRD, PhosphoSite, REACH, RLIMS-P, SIGNOR, Sparser, dbPTM, phosphoELM; PMID 14970201, 18669648, 17488622, 19667072, 28096473, 28301299, 29036929, 33508039, 19690332]
- ARPC1B: Thr21 [HPRD, KEA, PhosphoSite, RLIMS-P, SIGNOR, Sparser; PMID 14749719, 20603326, 25472536, 28007610]
- ATF2: Ser62 [REACH, SIGNOR, Sparser; PMID 28918037, 32863957]
- ATG5: Thr101 [PhosphoSite, REACH, SIGNOR, Sparser; PMID 32186433, 33796531, 36528756]
- AURKA: Thr288 [HPRD, PhosphoSite, SIGNOR, Sparser, phosphoELM; PMID 21589936, 24867643]; Ser342 [PhosphoSite, Sparser, dbPTM, phosphoELM; PMID 22864622, 16246726]
- BAD: Ser74 [HPRD, PhosphoSite, REACH, RLIMS-P, SIGNOR, Sparser; PMID 22096607, 24529727, 25225063, 33796531]; Ser75 [HPRD, PhosphoSite, REACH, RLIMS-P, SIGNOR, Sparser, phosphoELM; PMID 10611223, 18639460, 18823547, 19465939, 22096607, 23650610, 27121078, 32973135]; Ser99 [HPRD, PhosphoSite, REACH, RLIMS-P, SIGNOR, Sparser, phosphoELM; PMID 10611223, 16009721, 18639460, 19465939, 22096607, 27121078]; Ser118 [HPRD, KEA, PhosphoSite, phosphoELM; PMID 10837486, 10949026, 18669648, 18707149, 20166139, 16413544]; Ser134 [HPRD, KEA, PhosphoSite, Sparser; PMID 16413544, 20166139, 34534465]
- BRAF: Ser446 [HPRD, KEA, PhosphoNetworks, PhosphoSite, REACH, phosphoELM; PMID 10205168, 15710605, 17192257, 25733387]
- CASP1: Ser376 [HPRD, KEA, PhosphoSite, REACH, Sparser; PMID 15561713, 30349539, 33453207, 33627128]
- CRK: Ser41 [PhosphoSite, RLIMS-P, Sparser; PMID 22848689, 24529727, 25956913, 33801580]
- CTBP1: Ser158 [PhosphoSite, REACH, RLIMS-P, SIGNOR, Sparser; PMID 12872159, 16999872, 20361981, 28007610, 29597073, 32075774]
- CTNNB1: Ser552 [PhosphoSite, REACH; PMID 26700621]; Ser675 [PhosphoSite, REACH, SIGNOR, Sparser; PMID 21822311, 23162742, 23543898, 25225063, 25472536, 25639486, 26547035, 27713506, 27910850, 28007610, 28423670, 31557964, 33171657, 33582796, 33796531, 33914026]
- CTTN: Ser113 [PhosphoSite, REACH, RLIMS-P, Reactome, Sparser; PMID 24859002, 27135389, 29172953]; Ser368 [HPRD, PhosphoSite, phosphoELM]; Ser381 [HPRD, PhosphoSite, phosphoELM]; Ser405 [PhosphoSite, REACH, SIGNOR, Sparser; PMID 20444238, 21079800, 26490115, 29152154]; Ser418 [PhosphoSite, REACH, RLIMS-P, SIGNOR, Sparser; PMID 20444238, 21079800, 26490115, 29152154]
- DYNLL1: Ser88 [HPRD, KEA, PhosphoSite, REACH, RLIMS-P, SIGNOR, Sparser; PMID 15504720, 15193260, 15642175, 18084006, 18650427, 19557173, 20507214, 24529727]
- ELF3: Ser207 [PhosphoSite, REACH, RLIMS-P, SIGNOR, Sparser; PMID 17491012, 24066765]
- ESR1: Ser305 [HPRD, KEA, PhosphoSite, REACH, RLIMS-P, SIGNOR, Sparser, phosphoELM; PMID 12374744, 15193262, 15178330, 16778166, 17604944, 18521086, 18755239, 19205871, 19557173, 20179234, 21893191, 22295213, 22595609, 24505617, 24529727, 25447917, 26554417, 26944939, 27003261, 28978098]
- FLNA: Ser2152 [HPRD, KEA, PhosphoSite, REACH, SIGNOR, Sparser, phosphoELM; PMID 12198493, 15024089, 18088087, 18201775, 18598695, 23246867, 24278701, 25472536, 26009991, 30568657]; Ser2292 [PhosphoSite]; Ser2370 [PhosphoSite]
- FOXL2: Ser263 [HPRD, KEA, phosphoELM; PMID 12560069]
- FOXO1: Ser256 [HPRD, KEA, PhosphoSite, phosphoELM; PMID 10358014, 12560069, 11410590]
- FXR1: Ser420 [HPRD, PhosphoSite, REACH, RLIMS-P, SIGNOR, Sparser; PMID 20417602]
- GDI2: Thr248 [PhosphoSite]; Ser382 [PhosphoSite]
- GIT1: Ser508 [PhosphoSite]; Ser517 [PhosphoSite, phosphoELM]; Ser700 [PhosphoSite, REACH, Sparser; PMID 17467235, 27012601]; Ser709 [PhosphoSite]
- GNAZ: Ser16 [HPRD, KEA, PhosphoNetworks, PhosphoSite, SIGNOR, phosphoELM; PMID 10531372, 7559455, 8429024, 9166747]
- H3C3: Ser11 [PhosphoSite, SIGNOR; PMID 12151336]
- HACE1: Ser385 [PhosphoSite, REACH, SIGNOR, Sparser; PMID 29362425, 30622235]
- ILK: Thr173 [KEA, PhosphoSite, REACH, RLIMS-P, SIGNOR, Sparser; PMID 17420447, 22521536, 25738875, 27642646]; Ser246 [KEA, PhosphoSite, REACH, SIGNOR, Sparser; PMID 17420447, 22521536, 25738875, 27642646]
- ITGB3BP: Ser28 [PhosphoSite, RLIMS-P, SIGNOR, Sparser; PMID 18521086]; Ser67 [PhosphoSite]
- KIF2C: Ser111 [HPRD, PhosphoSite, REACH, SIGNOR, Sparser; PMID 23055517, 28007610]; Ser192 [PhosphoSite, RLIMS-P, SIGNOR, Sparser; PMID 23055517, 28007610]
- LIMK1: Thr508 [HPRD, KEA, NCI-PID, PhosphoNetworks, PhosphoSite, REACH, Reactome, SIGNOR, Sparser, dbPTM, phosphoELM; PMID 10559936, 10652353, 11340065, 15660133, 11784854, 17981134, 19228372, 22458949, 25721396, 32331276]
- MAP2K1: Ser298 [HPRD, KEA, NCI-PID, PhosphoSite, REACH, RLIMS-P, SIGNOR, Sparser, phosphoELM; PMID 9351825, 12876277, 16129686, 7873542, 11316611, 11435472, 18593598, 18668521, 18940914, 19595712, 21248166, 21371233, 22105362, 22981863, 23162738, 23701950, 24529727, 25794709, 27542844, 28225038, 29551131, 14993270]; Ser299 [KEA; PMID 12876277, 7873542]
- MAP3K1: Ser67 [KEA, PhosphoSite, RLIMS-P, SIGNOR, Sparser; PMID 12228228, 24699410]
- MAPK4: Ser186 [Reactome, dbPTM; PMID 18669648, 21177870]
- MAPK6: Ser189 [Reactome, dbPTM; PMID 18669648, 19369195, 21177870]
- MORC2: Ser739 [PhosphoSite, REACH, RLIMS-P, SIGNOR, Sparser; PMID 23260667, 25888627, 26476214, 29597073, 32863957]
- MYL9: Ser20 [HPRD, PhosphoSite, Reactome, phosphoELM]
- MYLK: Ser18 [HPRD, KEA; PMID 10092231]; Ser1772 [HPRD, PhosphoSite, phosphoELM]
- NET1: Ser152 [REACH, RLIMS-P, SIGNOR, Sparser; PMID 15684429, 18509476]; Ser539 [SIGNOR; PMID 15684429]
- NF2: Ser435 [HPRD, KEA; PMID 11719502, 18669648, 19651622, 19691289, 20068231, 11782491, 14981079, 15378014, 17081983]; Ser476 [HPRD, KEA; PMID 11719502, 18669648, 19651622, 19691289, 20068231, 11782491, 14981079, 15378014, 17081983]; Ser477 [HPRD, KEA; PMID 11719502, 18669648, 19651622, 19691289, 20068231, 11782491, 14981079, 15378014, 17081983]; Ser518 [HPRD, KEA, PhosphoSite, REACH, RLIMS-P, SIGNOR, Sparser, dbPTM, phosphoELM; PMID 11719502, 18669648, 19651622, 19691289, 20068231, 11782491, 14981079, 15378014, 17081983, 18071304, 18835652, 19036346, 19165420, 20302846, 22105362, 22567403, 23162742, 25893302, 26555075, 27285107, 27345717, 28090172, 31652973]
- NLRP3: Ser163 [PhosphoSite]; Ser198 [PhosphoSite]; Thr659 [PhosphoSite, SIGNOR; PMID 33432150]
- PA2G4: Thr261 [PhosphoSite, REACH, RLIMS-P, SIGNOR, Sparser; PMID 18283314, 19557173, 20159994, 23361053]
- PAK1: Ser21 [HPRD, KEA, PhosphoSite, RLIMS-P; PMID 10805734, 9032240, 14585966, 19707468]; Ser57 [HPRD, KEA, SIGNOR; PMID 9032240]; Ser144 [HPRD, KEA, PhosphoSite, Reactome; PMID 11278486, 19664994, 20068231, 9032240, 14500679]; Ser149 [HPRD, KEA, PhosphoSite; PMID 11278486, 9032240]; Ser165 [HPRD, KEA; PMID 16204230]; Ser199 [HPRD, KEA, PhosphoSite, SIGNOR; PMID 9032240]; Ser204 [HPRD, KEA, PhosphoSite; PMID 19664994, 9032240]; Thr423 [HPRD, KEA, PhosphoSite, REACH, RLIMS-P, Reactome, phosphoELM; PMID 10995762, 11134074, 15059930, 19707468, 20154261, 22082674, 22491145, 23613712, 23894351, 23936510, 25335797, 27126178]
- PCBP1: Thr60 [PhosphoSite, REACH; PMID 28007610]; Thr127 [PhosphoSite, REACH; PMID 28007610]
- PGAM1: Ser23 [KEA, PhosphoNetworks, PhosphoSite, SIGNOR, phosphoELM; PMID 12189148]; Ser118 [HPRD, KEA, PhosphoNetworks, PhosphoSite, SIGNOR, phosphoELM; PMID 12189148]
- PGM1: Thr467 [KEA, PhosphoSite, RLIMS-P, SIGNOR, phosphoELM; PMID 15378030]; Thr485 [PhosphoSite, phosphoELM]
- PLK1: Ser49 [KEA, NCI-PID, PhosphoSite, REACH, SIGNOR; PMID 18427546, 26779436]
- PPP1R12A: Thr696 [KEA, Reactome; PMID 15826939]
- PPP1R14A: Thr38 [KEA; PMID 12359219, 12563012]
- PREX2: Ser1107 [PhosphoSite, SIGNOR; PMID 26438819]
- PXN: Ser258 [PhosphoSite]; Ser272 [PhosphoSite, REACH, SIGNOR, Sparser; PMID 16717130, 26598620]
- RAF1: Ser338 [HPRD, KEA, NCI-PID, PhosphoNetworks, PhosphoSite, REACH, RLIMS-P, Reactome, SIGNOR, Sparser, dbPTM, phosphoELM; PMID 10205168, 11733498, 12551923, 9234708, 9823899, 10801448, 11376654, 12719581, 15664191, 11897507, 12952546, 12952943, 16129686, 18465753, 18639460, 18775988, 19165420, 19421139, 22096607, 22105362, 23162742, 23506953, 23576562, 24505617, 24529727, 24924700, 25472536, 25725287, 25733387, 25843685, 26257058, 26333361, 28007610, 30197477, 32456244, 32863957, 33093441, 33796531, 15849194, 21917714]; Ser339 [HPRD, KEA, PhosphoSite, REACH, SIGNOR, Sparser, dbPTM, phosphoELM; PMID 15664191, 15849194, 9234708, 18639460, 18775988, 24529727, 24924700, 32863957, 33796531]
- RPA1: Ser135 [REACH, SIGNOR, Sparser; PMID 33704464]; Thr180 [REACH, SIGNOR, Sparser; PMID 33704464]
- RUNX3: Thr209 [PhosphoSite, REACH, Sparser; PMID 28628382, 34253860]
- SNAI1: Ser246 [KEA, PhosphoSite, REACH, RLIMS-P, SIGNOR, Sparser, phosphoELM; PMID 15833848, 19379710, 19860811, 19923321, 21535025, 22595609, 24168186, 24556840, 25084828, 25122124, 25472536, 26004407, 29597073, 31275381]
- SNAI2: Ser251 [PhosphoSite]
- SORT1: Ser793 [SIGNOR; PMID 31767632]
- SPEN: Ser3486 [PhosphoSite, REACH, RLIMS-P, SIGNOR, Sparser, phosphoELM; PMID 15824732, 32863957]; Thr3568 [PhosphoSite, Sparser, phosphoELM; PMID 32863957]
- STMN1: Ser16 [HPRD, KEA, PhosphoNetworks, PhosphoSite, REACH, RLIMS-P, SIGNOR, Sparser, phosphoELM; PMID 10913145, 16964243, 17081983, 7925472, 8002936, 8245003, 8376365, 94064639, 14645234, 19162178, 19165420, 20621182, 29209279]; Ser38 [HPRD, PhosphoSite, REACH, SIGNOR, Sparser, phosphoELM; PMID 10913145, 19162178, 19925864, 20621182]
- SYN1: Ser605 [HPRD, KEA, PhosphoSite, SIGNOR, phosphoELM; PMID 12237306, 15822905, 3118371]
- TBCB: Ser65 [PhosphoSite, SIGNOR, dbPTM, phosphoELM; PMID 15831477]; Ser128 [PhosphoSite, SIGNOR, dbPTM, phosphoELM; PMID 15831477]
- VIM: Ser51 [KEA; PMID 11895474, 12761892, 15713670]; Ser56 [HPRD, KEA, PhosphoSite, REACH, SIGNOR, Sparser, phosphoELM; PMID 12761892, 15345747, 15713670, 15766329, 16565220, 16964243, 17081983, 7983050, 26956613, 27457922, 28096473, 28390425, 32328567]; Ser73 [KEA, PhosphoNetworks; PMID 11420699, 11895474, 12458200, 14722118, 17081983]